Myristic Acid
Bos taurus, Comparative Toxicogenomics Database, MeSH D019814

Interactions in context:
- Myristic Acid inhibits the reaction [Cobalt binds to ALB protein] (PMID 22519414)
